Pathway figure: Characterization of a novel Beta-alanine biosynthetic pathway consisting of promiscuous metabolic enzymes
Paper: Characterization of a novel β-alanine biosynthetic pathway consisting of promiscuous metabolic enzymes. Nadia Perchat, et al. J Biol Chem. 2022 Jul;298(7):102067. PMC9213253, F3

Caption: Enzymatic conversion of DAP to 3AP. A, nucleotide-dependent oxidative deamination. B, oxygen-dependent oxidative deamination. C, transamination. 3AP, 3-aminopropanal; DAP, 1,3-diaminopropane.
